The biosynthetic pathway for Trp and IGS
Jasmonate-Dependent Induction of Indole  Glucosinolates in Arabidopsis by Culture Filtrates of the Nonspecific Pathogen Erwinia carotovora. Günter Brader, et al. Plant Physiol. 2001 Jun;126(2):849-860. PMC111174, F1

The biosynthetic pathway for Trp and IGS. Enzyme names are shown on the right. Postulated branch points leading to camalexin and auxin are marked with arrows. ASA, Anthranilate synthase α-subunit; ASB, anthranilate synthase β-subunit; PAT, phosphoribosylanthranilate transferase; PAI, phosphoribosyl-anthranilate isomerase; InGPS, indole-3-glycerolphosphate synthase; TSA, Trp synthase α-subunit; TSB, Trp synthase β-subunit; CYP79B2 and CYP79B3, cytochrome P-450 monooxygenases; ?, enzymes between CYP79B and SGT are unknown; SGT, UDPG-thiohydroximate glucosyltransferase; PAPS-ST, 3′-phosphoadenosine 5′-phosphosulfate:desulfogluco-sino- late sulfotransferase.

Automatic matches of the figure's words to Homo sapiens gene names (unchecked): ALAS2, PRDX2, SERPINE1, SGTA, TYRP1
